MNXR137619: S-adenosylmethione:menaquinone methyltransferase (methylmenaquinone 7)

Reaction: S-adenosyl-L-homocysteine + methylmenaquinone 7 = menaquinone-7 + S-adenosyl-L-methionine
Not balanced or not checked.
Compounds:
- S-adenosyl-L-homocysteine (MNXM1102167; chebi:57856), C14H20N6O5S, charge 0, SMILES NC1=NC=NC2=C1N=CN2[C@@H]1O[C@H](CSCC[C@H]([NH3+])C(=O)[O-])[C@@H](O)[C@H]1O
- methylmenaquinone 7 (MNXM1755; seedM:cpd17027)
- menaquinone-7 (MNXM12236; chebi:44245), C46H64O2, charge 0, SMILES CC(C)=CCC/C(C)=C/CC/C(C)=C/CC/C(C)=C/CC/C(C)=C/CC/C(C)=C/CC/C(C)=C/CC1=C(C)C(=O)C2=CC=CC=C2C1=O
- S-adenosyl-L-methionine (MNXM1363767; chebi:59789), C15H23N6O5S, charge 1, SMILES C[S+](CC[C@H]([NH3+])C(=O)[O-])C[C@H]1O[C@@H](N2C=NC3=C2N=CN=C3N)[C@H](O)[C@@H]1O

The same reaction in each source database:
- ModelSEED rxn13662 (S-adenosylmethione:menaquinone methyltransferase (methylmenaquinone 7); AMMQT7_3): S-Adenosyl-L-methionine + Menaquinone 7 = S-Adenosyl-homocysteine + H+ + methylmenaquinone 7
